Curated chemical-gene interactions, Comparative Toxicogenomics Database
Organism: Mus musculus

The compound affects the expression of mRNA:
- Gnrhr (PMID 17185802)

Interactions in context:
- [Estradiol co-treated with Progesterone] inhibits the reaction [the compound affects the expression of GNRHR mRNA] (PMID 17185802)
- Estradiol inhibits the reaction [the compound affects the expression of GNRHR mRNA] (PMID 17185802)
- Progesterone promotes the reaction [the compound affects the expression of GNRHR mRNA] (PMID 17185802)

Compound: Triptorelin Pamoate (MeSH D017329)
